EC 1.14.14.15: (3S)-3-amino-3-(3-chloro-4-hydroxyphenyl)propanoyl-[peptidyl-carrier protein SgcC2] monooxygenase

Reaction catalysed:
- (3S)-3-amino-3-(3-chloro-4-hydroxyphenyl)propanoyl-[SgcC2 peptidyl-carrier protein] + FADH2 + O2 = (3S)-3-amino-3-(3-chloro-4,5-dihydroxyphenyl)propanoyl-[SgcC2 peptidyl-carrier protein] + FAD + H2O + H(+)
Comments:
- The enzyme from the bacterium Streptomyces globisporus is involved in the biosynthesis of the (S)-3-chloro-5-hydroxy-beta-tyrosine moiety prior to incorporation into the chromoprotein antitumor antibiotic C-1027.
Class: Oxidoreductases (EC 1.-.-.-) > Acting on paired donors, with incorporation or reduction of molecular oxygen. The oxygen incorporated need not be derived from O2 (EC 1.14.-.-) > With reduced flavin or flavoprotein as one donor, and incorporation of one atom of oxygen (EC 1.14.14.-)
Rhea reactions: (3S)-3-amino-3-(3-chloro-4-hydroxyphenyl)propanoyl-[SgcC2 peptidyl-carrier protein] + FADH2 + O2 = (3S)-3-amino-3-(3-chloro-4,5-dihydroxyphenyl)propanoyl-[SgcC2 peptidyl-carrier protein] + FAD + H2O + H(+) (RHEA:41560)
Pathways recorded on its proteins:
- Antibiotic biosynthesis (1)

Swiss-Prot proteins (1 in 1 organisms):
- Streptomyces globisporus: sgcC (Q8GMG6)
